Activated and aggressive CD4+T cell soldiers convert to spies
T Cells: Soldiers and Spies—The Surveillance and Control of Effector T Cells by Regulatory T Cells. Bruce M. Hall. Clin J Am Soc Nephrol. 2015 Nov 6;10(11):2050-2064. PMC4633791, F5

Activated and aggressive CD4+T cell soldiers convert to spies. Fully activated T cells programmed to mediate antigen-specific injury can be neutralized or change sides. Five pathways are illustrated, and described from top to bottom. (1) Neutralization or cell death occurs from repeated T cell receptor (TCR) activation and proliferation of effector T cells (pathway 1). The cells can die of exhaustion, leading to clonal pruning. (2) Excessive and repeated stimulation of TCRs on effector cells induces them to express surface molecules that, when they bind ligand, induces apoptosis (pathway 2). This leads to activation induced cell death (AICD). The best described pathways are Fas/FasL and programmed cell death protein-1 (PD1) /programmed cell death protein-1 ligand (PD-L1). (3) Induction of IL-10 expression by effector T cells (pathway 3). After repeated stimulation and expansion, activated effector T cells can be induced to express IL-10 usually by IL-27 binding to IL-27R. The release of IL-10 by these effector T cells reduces inflammation, especially the activation of APCs. The last two pathways involve T regulatory cells (Tregs) infection of effector T cells to convert them to Tregs. Direct contact with activated Tregs can infect effector T cells to make them regulatory. (4) TGF-β on Treg surface can, by cell-cell contact, induce FOXP3 and endow Treg function in effector T cells (pathway 4). (5) IL-35 released from activated Tregs binds the IL-35 receptor on activated T cells and converts them into FOXP3− iTr35 cells (pathway 5). AICD, activation induced cell death.

Text mining of the figure suggests these Homo sapiens genes: FAS, FOXP3, CD4
Text mining of the figure suggests these Mus musculus genes: Fas, Fasl, Foxp3, Cd4
